MNXR148409: corticosterone:NADP+ 11-oxidoreductase

Reaction: H(+) (MNXM1) + 11-dehydrocorticosterone (MNXM733370) + NADPH (MNXM738702) = NADP(+) (MNXM5) + corticosterone (MNXM730568)
Mass and charge balanced.
Compounds:
- H(+) (MNXM1; mnx:PROTON), H, charge 1, SMILES [H+]
- 11-dehydrocorticosterone (MNXM733370; chebi:78600), C21H28O4, charge 0, SMILES C[C@]12CC(=O)[C@H]3[C@@H](CCC4=CC(=O)CC[C@@]43C)[C@@H]1CC[C@@H]2C(=O)CO
- NADPH (MNXM738702; chebi:57783), C21H26N7O17P3, charge -4, SMILES NC(=O)C1=CN([C@@H]2O[C@H](COP(=O)([O-])OP(=O)([O-])OC[C@H]3O[C@@H](N4C=NC5=C4N=CN=C5N)[C@H](OP(=O)([O-])[O-])[C@@H]3O)[C@@H](O)[C@H]2O)C=CC1
- NADP(+) (MNXM5; chebi:58349), C21H25N7O17P3, charge -3, SMILES NC(=O)C1=CC=C[N+]([C@@H]2O[C@H](COP(=O)([O-])OP(=O)([O-])OC[C@H]3O[C@@H](N4C=NC5=C4N=CN=C5N)[C@H](OP(=O)([O-])[O-])[C@@H]3O)[C@@H](O)[C@H]2O)=C1
- corticosterone (MNXM730568; chebi:16827), C21H30O4, charge 0, SMILES C[C@]12C[C@H](O)[C@H]3[C@@H](CCC4=CC(=O)CC[C@@]43C)[C@@H]1CC[C@@H]2C(=O)CO
EC numbers: 1.1.1.146 (11beta-hydroxysteroid dehydrogenase)

The same reaction in each source database:
- KEGG R03848 (corticosterone:NADP+ 11-oxidoreductase): Corticosterone + NADP+ <=> 11-Dehydrocorticosterone + NADPH + H+
- MetaCyc RXN-22012: corticosterone + NADP+ <=> 11-dehydrocorticosterone + NADPH + H+
- Rhea 42200: corticosterone + NADP(+) = 11-dehydrocorticosterone + NADPH + H(+)
- SABIO-RK 3599: NADP+ + Corticosterone = H+ + NADPH + 11-Dehydrocorticosterone
- ModelSEED rxn02718 (Corticosterone:NADP+ 11-oxidoreductase; R03848): NADP + Corticosterone = NADPH + H+ + 11-Dehydrocorticosterone
